Reaction: ATP + H2O <-> ADP + Phosphate (SABIO-RK) (part 3 of 3)

Saccharomyces cerevisiae: non-chaperonin molecular chaperone ATPase (EC 3.6.4.10), HSP104 (P31539). Source: Evidence for an unfolding/threading mechanism for protein disaggregation by Saccharomyces cerevisiae Hsp104 (PMID 15128736).
  H2O + ATP => ADP + Phosphate; recombinant; pH 7.5, 25 °C; concentration(unknown compound) 0.04 mg/ml, Vmax 3.5e-06 ± 3.333e-07 mol s^-1 g^-1, Km(ATP) 0.00014 ± 6e-05 M
  ATP + H2O => ADP + Phosphate
  H2O + ATP => Phosphate + ADP
  H2O + ATP => ADP + Phosphate
Saccharomyces cerevisiae: non-chaperonin molecular chaperone ATPase (EC 3.6.4.10), HSP104 (P31539). Source: Processing of proteins by the molecular chaperone Hsp104 (PMID 17543332).
  ATP + H2O => Phosphate + ADP; rate law Hill Cooperativity; recombinant; pH 7.5, 30 °C; concentration(ATP) 0 to 0.012 M, S_half(ATP) 0.0033 ± 0.0005 M, concentration(unknown compound) 5e-07 M, kcat 0.6167 ± 0.05 s^-1, Hill coefficient(ATP) 1.2 ± 0.1
  H2O + ATP => Phosphate + ADP
  ATP + H2O => ADP + Phosphate; recombinant; pH 7.5, 30 °C; kcat 0.3 ± 0.01 s^-1, concentration(ATP) 0.003 M, concentration(unknown compound) 5e-07 M
  H2O + ATP => ADP + Phosphate
  ATP + H2O => Phosphate + ADP
Saccharomyces cerevisiae: non-chaperonin molecular chaperone ATPase (EC 3.6.4.10), HSP104 (P31539). Source: The C-terminal extension of Saccharomyces cerevisiae Hsp104 plays a role in oligomer assembly (PMID 18197703).
  ATP + H2O => ADP + Phosphate
  H2O + ATP => Phosphate + ADP
  H2O + ATP => ADP + Phosphate
  ATP + H2O => Phosphate + ADP
  H2O + ATP => ADP + Phosphate; activated by Poly-L-lysine
  H2O + ATP => Phosphate + ADP; activated by Poly-L-lysine
  H2O + ATP => ADP + Phosphate; activated by Dextran
  H2O + ATP => Phosphate + ADP; activated by Dextran
  ATP + H2O => Phosphate + ADP; activated by Dextran
  values for wildtype Hsp104, pH 7.5, 22.0 °C: kcat/Km(ATP) 1.26e+04 M^-1 s^-1, kcat/Km(ATP) 700 M^-1 s^-1, kcat/Km(ATP) 2300 M^-1 s^-1, kcat/Km(ATP) 1.2e+04 M^-1 s^-1
  values for mutant Hsp104delta4 (C-terminal), pH 7.5, 22.0 °C: kcat/Km(ATP) 1.03e+04 M^-1 s^-1, kcat/Km(ATP) 600 M^-1 s^-1, kcat/Km(ATP) 2100 M^-1 s^-1
  values for mutant Hsp104delta22 (C-terminal), pH 7.5, 22.0 °C: kcat/Km(ATP) 200 M^-1 s^-1, kcat/Km(ATP) 2200 M^-1 s^-1, kcat/Km(ATP) 2700 M^-1 s^-1
  values for mutant Hsp104delta38 (C-terminal), pH 7.5, 22.0 °C: kcat/Km(ATP) 40 M^-1 s^-1, kcat/Km(ATP) 20 M^-1 s^-1, kcat/Km(ATP) 2400 M^-1 s^-1, kcat/Km(ATP) 1600 M^-1 s^-1
Saccharomyces cerevisiae: DNA helicase (EC 3.6.4.12), HCS1 (P34243). Source: Characterization of the DNA-dependent ATPase and a DNA unwinding activity associated with the yeast DNA polymerase alpha complex (PMID 8384485).
  H2O + ATP => Phosphate + ADP; activated by Single-stranded DNA; cofactor Magnesium chloride; pH 7.5, 37 °C; Km(ATP) 3.75e-07 M, concentration(Magnesium chloride) 0.01 M, concentration(ATP) 0.0001 M
Saccharomyces cerevisiae: DNA helicase (EC 3.6.4.12), HCS1 (P34243). Source: Purification and characterization of DNA polymerase alpha-associated replication protein A-dependent yeast DNA helicase A (PMID 9341217).
  ATP + H2O => ADP + Phosphate; rate law Michaelis-Menten; recombinant; pH 7.5, 37 °C; Km(ATP) 5e-05 to 0.0001 M, concentration(ATP) 0 to 0.0002 M, Vmax 3.333e-05 mol s^-1 g^-1
Saccharomyces cerevisiae: DNA helicase (EC 3.6.4.12), HCS1 (P34243). Source: Yeast DNA helicase A: cloning, expression, purification, and enzymatic characterization (PMID 9341218).
  ATP + H2O => Phosphate + ADP; rate law Michaelis-Menten; recombinant; pH 7.5, 37 °C; Vmax 0.0002333 mol s^-1 g^-1, concentration(ATP) 0 to 0.0005 M, Km(ATP) 9e-05 M
Saccharomyces cerevisiae: RNA helicase (EC 3.6.4.13), C7GTW8. Source: Differential RNA-dependent ATPase activities of four rRNA processing yeast DEAD-box proteins (PMID 18975973).
  ATP + H2O => Phosphate + ADP; cofactor rRNA; rate law Michaelis-Menten; recombinant; pH 7.5, 25 °C; concentration(unknown compound) 2.5e-07 M, Km(ATP) 0.0023 ± 0.0004 M, kcat 0.2167 ± 0.06667 s^-1, concentration(rRNA) 5e-07 M, concentration(ATP) 0.00039 to 0.008 M
  ATP + H2O => ADP + Phosphate; rate law Michaelis-Menten; recombinant; pH 7.5, 25 °C; concentration(unknown compound) 2.5e-07 M, concentration(ATP) 0.006 M, kcat 0.0135 ± 0.0008333 s^-1
  ATP + H2O => ADP + Phosphate; cofactor rRNA; rate law Michaelis-Menten modified; recombinant; pH 7.5, 25 °C; concentration(ATP) 0.006 M, Km(rRNA) 5e-09 ± 1e-09 M, concentration(unknown compound) 2.5e-07 M, kcat 0.2 ± 0.08333 s^-1, concentration(rRNA) 0 to 5e-07 M
  ATP + H2O => ADP + Phosphate; cofactor rRNA; rate law Michaelis-Menten; recombinant; pH 7.5, 25 °C; concentration(unknown compound) 2.5e-07 M, concentration(rRNA) 5e-07 M, concentration(ATP) 0.00039 to 0.008 M, Km(ATP) 0.0028 M
  ATP + H2O => ADP + Phosphate; cofactor rRNA; rate law Michaelis-Menten modified; recombinant; pH 7.5, 25 °C; kcat 0.2 ± 0.01667 s^-1, concentration(unknown compound) 2.5e-07 M, concentration(rRNA) 3.5e-06 to 0.00016 M, Km(rRNA) 3.8e-05 ± 1.7e-05 M, concentration(ATP) 0.006 M
  H2O + ATP => ADP + Phosphate; cofactor rRNA; rate law Michaelis-Menten modified; recombinant; pH 7.5, 25 °C; kcat 0.1667 ± 0.05 s^-1, concentration(rRNA) 4e-06 to 0.00016 M, concentration(ATP) 0.006 M, concentration(unknown compound) 2.5e-07 M, Km(rRNA) 4e-05 ± 1e-05 M
  ATP + H2O => ADP + Phosphate; cofactor RNA; rate law Michaelis-Menten modified; recombinant; pH 7.5, 25 °C; kcat 0.1333 ± 0.03333 s^-1, concentration(RNA) 1e-05 to 0.0004 M, concentration(unknown compound) 2.5e-07 M, concentration(ATP) 0.006 M, Km(RNA) 9.7e-05 ± 3e-05 M
  ATP + H2O => ADP + Phosphate; cofactor RNA; rate law Michaelis-Menten modified; recombinant; pH 7.5, 25 °C; Km(RNA) 4e-05 ± 1.2e-05 M, concentration(ATP) 0.006 M, kcat 0.1667 ± 0.06667 s^-1, concentration(unknown compound) 2.5e-07 M, concentration(RNA) 4e-06 to 0.00016 M
  ATP + H2O => ADP + Phosphate; cofactor RNA; rate law Michaelis-Menten modified; recombinant; pH 7.5, 25 °C; Km(RNA) 5e-06 ± 3e-06 M, kcat 0.2667 ± 0.06667 s^-1, concentration(RNA) 5e-07 to 2e-05 M, concentration(ATP) 0.006 M, concentration(unknown compound) 2.5e-07 M
  H2O + ATP => ADP + Phosphate; cofactor RNA (poly(A)); rate law Michaelis-Menten modified; recombinant; pH 7.5, 25 °C; concentration(ATP) 0.006 M, Km(RNA (poly(A))) 0.000225 ± 0.0001 M, kcat 0.2333 ± 0.1 s^-1, concentration(unknown compound) 2.5e-07 M, concentration(RNA (poly(A))) 2e-05 to 0.0009 M
  H2O + ATP => Phosphate + ADP; cofactor RNA (poly(U)); rate law Michaelis-Menten modified; recombinant; pH 7.5, 25 °C; concentration(unknown compound) 2.5e-07 M, Km(RNA (poly(U))) 5e-05 ± 1.2e-05 M, concentration(ATP) 0.006 M, kcat 0.25 ± 0.08333 s^-1, concentration(RNA (poly(U))) 5e-06 to 0.0004 M
  ATP + H2O => Phosphate + ADP; cofactor RNA (poly(C)); rate law Michaelis-Menten modified; recombinant; pH 7.5, 25 °C; concentration(unknown compound) 2.5e-07 M, Km(RNA (poly(C))) 0.00025 ± 0.00012 M, concentration(RNA (poly(C))) 2.5e-05 to 0.001 M, kcat 0.1167 ± 0.03333 s^-1, concentration(ATP) 0.006 M
  H2O + ATP => Phosphate + ADP; cofactor dsRNA; rate law Michaelis-Menten modified; recombinant; pH 7.5, 25 °C; Km(dsRNA) 4.8e-05 ± 8e-06 M, kcat 0.01667 s^-1, concentration(ATP) 0.006 M, concentration(dsRNA) 4e-06 to 0.0002 M, concentration(unknown compound) 2.5e-07 M
Saccharomyces cerevisiae: RNA helicase (EC 3.6.4.13), DED1 (P06634). Source: Ded1p, a DEAD-box protein required for translation initiation in Saccharomyces cerevisiae, is an RNA helicase (PMID 10364207).
  ATP + H2O => Phosphate + ADP; cofactor RNA; recombinant; pH 8, 37 °C; concentration(RNA) 0.05 mg/ml, concentration(unknown compound) 7.4e-08 M, concentration(ATP) 0.001 M, Vmax 8.333e-05 to 0.0001667 mol s^-1 g^-1, Km(ATP) 0.0003 M, kcat 5.667 to 11.33 s^-1
Saccharomyces cerevisiae: RNA helicase (EC 3.6.4.13), DED1 (P06634). Source: The newly discovered Q motif of DEAD-box RNA helicases regulates RNA-binding and helicase activity (PMID 15201868).
  H2O + ATP => ADP + Phosphate; rate law Michaelis-Menten; recombinant; pH 7.5, 30 °C; concentration(unknown compound) 1.5e-08 M, Km(ATP) 0.00034 ± 5e-05 M, concentration(ATP) 0 to 0.002 M, kcat/Km(ATP) 1.033e+04 ± 1500 M^-1 s^-1, kcat 3.5 ± 0.3333 s^-1
  H2O + ATP => ADP + Phosphate
  ATP + H2O => Phosphate + ADP
  ATP + H2O => ADP + Phosphate
  ATP + H2O => Phosphate + ADP; rate law Competitive product inhibition; recombinant; pH 7.5, 30 °C; concentration(ATP) 0.001 M, Ki(ADP) 0.00036 ± 7e-05 M, concentration(unknown compound) 1.5e-08 M
  H2O + ATP => Phosphate + ADP
Saccharomyces cerevisiae: RNA helicase (EC 3.6.4.13), DED1 (P06634). Source: A conserved phenylalanine of motif IV in superfamily 2 helicases is required for cooperative, ATP-dependent binding of RNA substrates in DEAD-box proteins (PMID 18332124).
  ATP + H2O => ADP + Phosphate; rate law Michaelis-Menten; recombinant; pH 7.5, 30 °C; kcat/Km(ATP) 1.233e+04 ± 1167 M^-1 s^-1, kcat 4.667 ± 0.5 s^-1, Km(ATP) 0.00037 ± 3e-05 M
  H2O + ATP => ADP + Phosphate
  ATP + H2O => Phosphate + ADP
  ATP + H2O => ADP + Phosphate
Saccharomyces cerevisiae: RNA helicase (EC 3.6.4.13), DBP3 (P20447). Source: Differential RNA-dependent ATPase activities of four rRNA processing yeast DEAD-box proteins (PMID 18975973).
  H2O + ATP => Phosphate + ADP; cofactor rRNA; rate law Michaelis-Menten; recombinant; pH 7.5, 25 °C; concentration(ATP) 0.00039 to 0.008 M, concentration(unknown compound) 6e-08 M, concentration(rRNA) 5e-07 M, Km(ATP) 0.0013 ± 0.0007 M, kcat 2.833 ± 0.25 s^-1
  ATP + H2O => ADP + Phosphate; rate law Michaelis-Menten; recombinant; pH 7.5, 25 °C; concentration(ATP) 0.006 M, concentration(unknown compound) 6e-08 M, kcat 0.3667 ± 0.06667 s^-1
  ATP + H2O => ADP + Phosphate; cofactor rRNA; rate law Michaelis-Menten modified; recombinant; pH 7.5, 25 °C; concentration(rRNA) 0 to 5e-07 M, concentration(unknown compound) 6e-08 M, concentration(ATP) 0.006 M, kcat 3.05 ± 0.4667 s^-1, Km(rRNA) 1.2e-09 ± 6e-10 M
  ATP + H2O => Phosphate + ADP; cofactor rRNA; rate law Michaelis-Menten; recombinant; pH 7.5, 25 °C; concentration(unknown compound) 6e-08 M, concentration(rRNA) 5e-07 M, concentration(ATP) 0.00039 to 0.008 M, Km(ATP) 0.0017 M
  ATP + H2O => Phosphate + ADP; cofactor rRNA; rate law Michaelis-Menten modified; recombinant; pH 7.5, 25 °C; concentration(ATP) 0.006 M, kcat 2.35 ± 0.5667 s^-1, concentration(unknown compound) 6e-08 M, Km(rRNA) 6.4e-06 ± 3e-07 M, concentration(rRNA) 5e-07 to 3e-05 M
  ATP + H2O => Phosphate + ADP; cofactor rRNA; rate law Michaelis-Menten modified; recombinant; pH 7.5, 25 °C; concentration(unknown compound) 6e-08 M, Km(rRNA) 1.3e-05 ± 5e-06 M, concentration(rRNA) 1e-06 to 6e-05 M, kcat 1.817 ± 0.4167 s^-1, concentration(ATP) 0.006 M
  H2O + ATP => Phosphate + ADP; cofactor RNA; rate law Michaelis-Menten modified; recombinant; pH 7.5, 25 °C; Km(RNA) 1.1e-05 ± 8e-06 M, concentration(unknown compound) 6e-08 M, concentration(ATP) 0.006 M, concentration(RNA) 1e-07 to 5e-05 M, kcat 3.033 ± 0.3167 s^-1
  ATP + H2O => ADP + Phosphate; cofactor RNA; rate law Michaelis-Menten modified; recombinant; pH 7.5, 25 °C; Km(RNA) 1.2e-05 ± 9e-06 M, kcat 2.2 ± 0.5667 s^-1, concentration(ATP) 0.006 M, concentration(unknown compound) 6e-08 M, concentration(RNA) 1e-07 to 5e-05 M
  H2O + ATP => ADP + Phosphate; cofactor RNA; rate law Michaelis-Menten modified; recombinant; pH 7.5, 25 °C; concentration(ATP) 0.006 M, concentration(RNA) 1e-06 to 5e-05 M, kcat 2.867 ± 0.5167 s^-1, Km(RNA) 1.1e-05 ± 2e-06 M, concentration(unknown compound) 6e-08 M
  H2O + ATP => ADP + Phosphate; cofactor RNA; rate law Michaelis-Menten modified; recombinant; pH 7.5, 25 °C; concentration(RNA) 3e-07 to 1.5e-05 M, kcat 3.017 ± 0.4667 s^-1, Km(RNA) 3.1e-06 ± 9e-07 M, concentration(ATP) 0.006 M, concentration(unknown compound) 6e-08 M
  ATP + H2O => ADP + Phosphate; cofactor RNA (poly(A)); rate law Michaelis-Menten modified; recombinant; pH 7.5, 25 °C; kcat 3.733 ± 0.2667 s^-1, concentration(RNA (poly(A))) 2.2e-06 to 9e-05 M, concentration(unknown compound) 6e-08 M, concentration(ATP) 0.006 M, Km(RNA (poly(A))) 2.2e-05 ± 1e-05 M
  ATP + H2O => Phosphate + ADP; cofactor RNA (poly(U)); rate law Michaelis-Menten modified; recombinant; pH 7.5, 25 °C; concentration(RNA (poly(U))) 5e-08 to 3e-06 M, kcat 4.833 ± 0.9167 s^-1, concentration(ATP) 0.006 M, concentration(unknown compound) 6e-08 M, Km(RNA (poly(U))) 5.1e-07 ± 6e-08 M
  H2O + ATP => ADP + Phosphate; cofactor RNA (poly(C)); rate law Michaelis-Menten modified; recombinant; pH 7.5, 25 °C; concentration(unknown compound) 6e-08 M, concentration(ATP) 0.006 M, Km(RNA (poly(C))) 1.5e-06 ± 9e-07 M, kcat 3.25 ± 0.4167 s^-1, concentration(RNA (poly(C))) 1.5e-07 to 6e-06 M
  H2O + ATP => Phosphate + ADP; cofactor dsRNA; rate law Michaelis-Menten modified; recombinant; pH 7.5, 25 °C; concentration(ATP) 0.006 M, concentration(unknown compound) 6e-08 M, Km(dsRNA) 2.2e-05 ± 1.1e-05 M, concentration(dsRNA) 2e-06 to 9e-05 M, kcat 1.217 ± 0.15 s^-1
Saccharomyces cerevisiae: RNA helicase (EC 3.6.4.13), HCA4 (P20448). Source: Differential RNA-dependent ATPase activities of four rRNA processing yeast DEAD-box proteins (PMID 18975973).
  ATP + H2O => Phosphate + ADP; cofactor rRNA; rate law Michaelis-Menten; recombinant; pH 7.5, 25 °C; concentration(ATP) 0.00039 to 0.008 M, concentration(rRNA) 5e-07 M, kcat 0.8333 ± 0.15 s^-1, concentration(unknown compound) 1e-07 M, Km(ATP) 0.00024 ± 9e-05 M
  ATP + H2O => ADP + Phosphate; rate law Michaelis-Menten; recombinant; pH 7.5, 25 °C; concentration(unknown compound) 1e-07 M, kcat 0.01833 ± 0.01333 s^-1, concentration(ATP) 0.006 M
  H2O + ATP => ADP + Phosphate; cofactor rRNA; rate law Michaelis-Menten modified; recombinant; pH 7.5, 25 °C; concentration(rRNA) 0 to 5e-07 M, kcat 0.7667 ± 0.08333 s^-1, concentration(unknown compound) 1e-07 M, Km(rRNA) 3e-09 ± 1e-09 M, concentration(ATP) 0.006 M
  H2O + ATP => Phosphate + ADP; cofactor rRNA; rate law Michaelis-Menten; recombinant; pH 7.5, 25 °C; concentration(rRNA) 5e-07 M, concentration(unknown compound) 1e-07 M, concentration(ATP) 0.00039 to 0.008 M, Km(ATP) 0.00039 M
  ATP + H2O => Phosphate + ADP; cofactor rRNA; rate law Michaelis-Menten modified; recombinant; pH 7.5, 25 °C; concentration(ATP) 0.006 M, concentration(unknown compound) 1e-07 M, Km(rRNA) 1.3e-05 ± 1e-05 M, concentration(rRNA) 1e-06 to 6e-05 M, kcat 0.75 ± 0.03333 s^-1
  H2O + ATP => ADP + Phosphate; cofactor rRNA; rate law Michaelis-Menten modified; recombinant; pH 7.5, 25 °C; concentration(rRNA) 1e-06 to 8e-05 M, concentration(unknown compound) 1e-07 M, concentration(ATP) 0.006 M, Km(rRNA) 1.8e-05 ± 6e-06 M, kcat 0.6667 ± 0.1333 s^-1
  ATP + H2O => ADP + Phosphate; cofactor RNA; rate law Michaelis-Menten modified; recombinant; pH 7.5, 25 °C; concentration(ATP) 0.006 M, concentration(RNA) 1.5e-07 to 8e-05 M, kcat 1.15 ± 0.1667 s^-1, Km(RNA) 1.8e-05 ± 9e-06 M, concentration(unknown compound) 1e-07 M
  ATP + H2O => ADP + Phosphate; cofactor RNA; rate law Michaelis-Menten modified; recombinant; pH 7.5, 25 °C; kcat 0.5833 ± 0.08333 s^-1, Km(RNA) 3.9e-05 ± 1.2e-05 M, concentration(RNA) 3.5e-07 to 0.00016 M, concentration(ATP) 0.006 M, concentration(unknown compound) 1e-07 M
  H2O + ATP => Phosphate + ADP; cofactor RNA; rate law Michaelis-Menten modified; recombinant; pH 7.5, 25 °C; concentration(ATP) 0.006 M, kcat 0.7833 ± 0.1167 s^-1, concentration(unknown compound) 1e-07 M, concentration(RNA) 2e-07 to 9e-05 M, Km(RNA) 2.2e-05 ± 1e-05 M
  H2O + ATP => Phosphate + ADP; cofactor RNA; rate law Michaelis-Menten modified; recombinant; pH 7.5, 25 °C; concentration(ATP) 0.006 M, concentration(RNA) 8e-08 to 3.2e-06 M, Km(RNA) 8e-07 ± 3e-07 M, concentration(unknown compound) 1e-07 M, kcat 1.033 ± 0.08333 s^-1
  H2O + ATP => Phosphate + ADP; cofactor RNA (poly(A)); rate law Michaelis-Menten modified; recombinant; pH 7.5, 25 °C; concentration(RNA (poly(A))) 2e-05 to 0.0008 M, concentration(ATP) 0.006 M, kcat 0.4 ± 0.15 s^-1, Km(RNA (poly(A))) 0.0002 ± 0.0001 M, concentration(unknown compound) 1e-07 M
  H2O + ATP => ADP + Phosphate; cofactor RNA (poly(U)); rate law Michaelis-Menten modified; recombinant; pH 7.5, 25 °C; concentration(ATP) 0.006 M, concentration(RNA (poly(U))) 1e-06 to 5e-05 M, Km(RNA (poly(U))) 1.1e-05 ± 8e-06 M, concentration(unknown compound) 1e-07 M, kcat 1.25 ± 0.3333 s^-1
  ATP + H2O => Phosphate + ADP; cofactor RNA (poly(C)); rate law Michaelis-Menten modified; recombinant; pH 7.5, 25 °C; concentration(RNA (poly(C))) 3e-06 to 0.00012 M, Km(RNA (poly(C))) 3e-05 ± 1.7e-05 M, kcat 0.8167 ± 0.15 s^-1, concentration(unknown compound) 1e-07 M, concentration(ATP) 0.006 M
  H2O + ATP => Phosphate + ADP; cofactor dsRNA; rate law Michaelis-Menten modified; recombinant; pH 7.5, 25 °C; concentration(dsRNA) 2e-06 to 8e-05 M, concentration(unknown compound) 1e-07 M, kcat 0.1833 ± 0.05 s^-1, Km(dsRNA) 2e-05 ± 1.1e-05 M, concentration(ATP) 0.006 M
Saccharomyces cerevisiae: RNA helicase (EC 3.6.4.13), ROK1 (P45818). Source: Differential RNA-dependent ATPase activities of four rRNA processing yeast DEAD-box proteins (PMID 18975973).
  H2O + ATP => ADP + Phosphate; cofactor rRNA; rate law Michaelis-Menten; recombinant; pH 6.5, 25 °C; concentration(unknown compound) 2.5e-07 M, concentration(rRNA) 5e-07 M, concentration(ATP) 0.00039 to 0.008 M, Km(ATP) 0.0011 ± 0.0003 M, kcat 0.25 ± 0.08333 s^-1
  ATP + H2O => ADP + Phosphate; rate law Michaelis-Menten; recombinant; pH 6.5, 25 °C; kcat 0.02333 ± 0.01167 s^-1, concentration(ATP) 0.006 M, concentration(unknown compound) 2.5e-07 M
  ATP + H2O => ADP + Phosphate; cofactor rRNA; rate law Michaelis-Menten modified; recombinant; pH 6.5, 25 °C; concentration(rRNA) 0 to 5e-07 M, concentration(ATP) 0.006 M, Km(rRNA) 7e-09 ± 3e-09 M, kcat 0.1833 ± 0.03333 s^-1, concentration(unknown compound) 2.5e-07 M
  H2O + ATP => Phosphate + ADP; cofactor rRNA; rate law Michaelis-Menten; recombinant; pH 6.5, 25 °C; concentration(unknown compound) 2.5e-07 M, concentration(ATP) 0.00039 to 0.008 M, Km(ATP) 0.0016 M, concentration(rRNA) 5e-07 M
  H2O + ATP => ADP + Phosphate; cofactor rRNA; rate law Michaelis-Menten modified; recombinant; pH 6.5, 25 °C; kcat 0.1833 ± 0.05 s^-1, concentration(rRNA) 1e-05 to 0.0005 M, concentration(ATP) 0.006 M, concentration(unknown compound) 2.5e-07 M, Km(rRNA) 0.000108 ± 9e-05 M
  ATP + H2O => ADP + Phosphate; cofactor rRNA; rate law Michaelis-Menten modified; recombinant; pH 6.5, 25 °C; concentration(ATP) 0.006 M, Km(rRNA) 5.8e-05 ± 1.8e-05 M, concentration(rRNA) 5e-06 to 0.00024 M, kcat 0.1833 ± 0.01667 s^-1, concentration(unknown compound) 2.5e-07 M
  H2O + ATP => ADP + Phosphate; cofactor RNA; rate law Michaelis-Menten modified; recombinant; pH 6.5, 25 °C; concentration(unknown compound) 2.5e-07 M, Km(RNA) 0.000136 ± 0.0001 M, kcat 0.2667 ± 0.08333 s^-1, concentration(ATP) 0.006 M, concentration(RNA) 1e-05 to 0.00056 M
  H2O + ATP => ADP + Phosphate; cofactor RNA; rate law Michaelis-Menten modified; recombinant; pH 6.5, 25 °C; kcat 0.08333 ± 0.05 s^-1, concentration(ATP) 0.006 M, concentration(unknown compound) 2.5e-07 M, concentration(RNA) 3e-06 to 0.00012 M, Km(RNA) 3e-05 ± 9e-06 M
  H2O + ATP => ADP + Phosphate; cofactor RNA (poly(A)); rate law Michaelis-Menten modified; recombinant; pH 6.5, 25 °C; concentration(ATP) 0.006 M, Km(RNA (poly(A))) 5e-05 ± 1.6e-05 M, kcat 0.06667 ± 0.05 s^-1, concentration(unknown compound) 2.5e-07 M, concentration(RNA (poly(A))) 5e-06 to 0.0002 M
  H2O + ATP => ADP + Phosphate; cofactor RNA (poly(U)); rate law Michaelis-Menten modified; recombinant; pH 6.5, 25 °C; kcat 0.2 ± 0.08333 s^-1, concentration(ATP) 0.006 M, concentration(RNA (poly(U))) 2e-05 to 0.0009 M, concentration(unknown compound) 2.5e-07 M, Km(RNA (poly(U))) 0.000225 ± 0.00012 M
  H2O + ATP => ADP + Phosphate; cofactor RNA (poly(C)); rate law Michaelis-Menten modified; recombinant; pH 6.5, 25 °C; concentration(RNA (poly(C))) 2e-05 to 0.0008 M, concentration(unknown compound) 2.5e-07 M, kcat 0.08333 ± 0.03333 s^-1, concentration(ATP) 0.006 M, Km(RNA (poly(C))) 0.0002 ± 9e-05 M
  H2O + ATP => Phosphate + ADP; cofactor dsRNA; rate law Michaelis-Menten modified; recombinant; pH 6.5, 25 °C; concentration(ATP) 0.006 M, Km(dsRNA) 0.00096 ± 0.0004 M, kcat 0.05 ± 0.01667 s^-1, concentration(dsRNA) 9.5e-05 to 0.004 M, concentration(unknown compound) 2.5e-07 M
  ATP + H2O => Phosphate + ADP; cofactor Single-stranded DNA; rate law Michaelis-Menten modified; recombinant; pH 6.5, 25 °C; concentration(Single-stranded DNA) 1e-05 to 0.0005 M, kcat 0.1833 ± 0.08333 s^-1, concentration(ATP) 0.006 M, Km(Single-stranded DNA) 0.000125 ± 3.2e-05 M, concentration(unknown compound) 2.5e-07 M
  H2O + ATP => Phosphate + ADP; cofactor Poly(dA); rate law Michaelis-Menten modified; recombinant; pH 6.5, 25 °C; kcat 0.1333 ± 0.03333 s^-1, concentration(Poly(dA)) 1e-05 to 0.00045 M, concentration(unknown compound) 2.5e-07 M, concentration(ATP) 0.006 M, Km(Poly(dA)) 0.00011 ± 7.5e-05 M
Saccharomyces cerevisiae: RNA helicase (EC 3.6.4.13), HAS1 (Q03532). Source: Characterization of the ATPase and unwinding activities of the yeast DEAD-box protein Has1p and the analysis of the roles of the conserved motifs (PMID 15718299).
  H2O + ATP => ADP + Phosphate; rate law Michaelis-Menten; recombinant; pH 6.5, 30 °C; Km(ATP) 0.00044 ± 9e-05 M, concentration(ATP) 5e-05 to 0.003 M, concentration(unknown compound) 0.2 to 0.4 M, kcat 0.09 ± 0.015 s^-1, concentration(RNA) 0.4 mg/ml
  H2O + ATP => Phosphate + ADP
  ATP + H2O => ADP + Phosphate
  H2O + ATP => ADP + Phosphate
  ATP + H2O => Phosphate + ADP
Saccharomyces cerevisiae: H+-transporting two-sector ATPase (EC 7.1.2.2). Source: The binding mechanism of the yeast F1-ATPase inhibitory peptide: role of catalytic intermediates and enzyme turnover (PMID 15640141).
  ATP + H+ + H2O => Phosphate + ADP + H+; concentration(H+) 0.0004 M, kcat 300 s^-1, Kd(ATP) 5.5e-05 M, concentration(Enzyme) 1.8e-09 to 7.2e-09 M, Km(ATP) 5.5e-05 M, concentration(ATP) 5e-07 to 0.02 M
  ATP + H2O + H+ => Phosphate + ADP + H+; Kd(ADP) 2.2e-05 ± 3e-08 M, Kd(ADP) 1e-08 ± 2e-09 M, concentration(ADP) 2e-08 to 0.01 M, concentration(Enzyme) 2e-08 to 3e-08 M, Kd(ADP) 1.63e-05 ± 2e-07 M
Salmo salar: adenosinetriphosphatase (EC 3.6.1.3). Source: Some properties of isolated mitochondrial ATPase from salmon heart (PMID 6150804).
  H2O + ATP => ADP + Phosphate; tissue heart; cofactor Mg2+; rate law Michaelis-Menten; pH 6.9, 10 °C; concentration(ATP) 0 to 0.00167 M, concentration(Mg2+) 0.000833 M, Km(ATP) 0.00011 M
Shigella flexneri: protein-secreting ATPase (EC 7.4.2.8), sctN (P0A1C1). Source: MxiN Differentially Regulates Monomeric and Oligomeric Species of the Shigella Type Three Secretion System ATPase Spa47 (PMID 29595954).
  ATP + H2O => Phosphate + ADP; cofactor Mg2+
  H2O + ATP => Phosphate + ADP; cofactor Mg2+
Shigella flexneri: protein-secreting ATPase (EC 7.4.2.8), sctN (P0A1C1), sctL (Q99PY0). Source: MxiN Differentially Regulates Monomeric and Oligomeric Species of the Shigella Type Three Secretion System ATPase Spa47 (PMID 29595954).
  H2O + ATP => ADP + Phosphate; activated by MxiN; cofactor Mg2+
Shigella flexneri: protein-secreting ATPase (EC 7.4.2.8), sctL (Q99PY0), sctN (P0A1C1). Source: MxiN Differentially Regulates Monomeric and Oligomeric Species of the Shigella Type Three Secretion System ATPase Spa47 (PMID 29595954).
  H2O + ATP => Phosphate + ADP; inhibited by MxiN; cofactor Mg2+
  ATP + H2O => ADP + Phosphate; cofactor Mg2+
Solanum lycopersicum: acid phosphatase (EC 3.1.3.2), P83379. Source: Purification and characterization of two secreted purple acid phosphatase isozymes from phosphate-starved tomato (Lycopersicon esculentum) cell cultures (PMID 12473124).
  ATP + H2O => ADP + Phosphate; rate law Michaelis-Menten; pH 5.3, 40 °C; Km(ATP) 0.0055 M, concentration(ATP) 0 to 0.005 M, Vmax/Km(ATP) 1.333 katal M^-1 g^-1, specific enz. activity 4.167e-07 to 4.167e-06 katal l^-1, Vmax 0.007283 katal g^-1
Solanum lycopersicum: acid phosphatase (EC 3.1.3.2), P83380. Source: Purification and characterization of two secreted purple acid phosphatase isozymes from phosphate-starved tomato (Lycopersicon esculentum) cell cultures (PMID 12473124).
  H2O + ATP => ADP + Phosphate; rate law Michaelis-Menten; pH 5.3, 40 °C; Vmax 0.0044 katal g^-1, concentration(ATP) 0 to 0.005 M, Vmax/Km(ATP) 1.067 katal M^-1 g^-1, specific enz. activity 4.167e-07 to 4.167e-06 katal l^-1, Km(ATP) 0.0041 M
Streptococcus milleri: H+-transporting two-sector ATPase (EC 7.1.2.2). Source: Fluoride inhibition of proton-translocating ATPases of oral bacteria (PMID 2889674).
  ATP + H2O => ADP + Phosphate; inhibited by F-; IC50(F-) 0.004 M, concentration(ATP) 0.005 M, concentration(F-) 0 to 0.02 M
Streptococcus mutans: H+-transporting two-sector ATPase (EC 7.1.2.2), atpB (P95784), atpF (P95785), atpE (P95783), atpA (P95787), atpD (P95789), atpG (P95788), atpH (P95786), atpC (P95790). Source: Fluoride inhibition of proton-translocating ATPases of oral bacteria (PMID 2889674).
  ATP + H2O => ADP + Phosphate; inhibited by F-; IC50(F-) 0.003 M, concentration(F-) 0 to 0.02 M, concentration(ATP) 0.005 M
  ATP + H2O => ADP + Phosphate; inhibited by F-; rate law Inhibition; pH 6, 37 °C; concentration(F-) 0.001 M, concentration(ATP) 0.0002 to 0.01 M, Km(ATP) 0.0003 M, Vmax 3.5e-06 mol s^-1 g^-1
  H2O + ATP => ADP + Phosphate; pH 6, 37 °C; Vmax 5.5e-06 mol s^-1 g^-1, Km(ATP) 0.00038 M, concentration(ATP) 0.0002 to 0.01 M
Streptococcus salivarius: H+-transporting two-sector ATPase (EC 7.1.2.2). Source: Fluoride inhibition of proton-translocating ATPases of oral bacteria (PMID 2889674).
  ATP + H2O => Phosphate + ADP; inhibited by F-; concentration(ATP) 0.005 M, concentration(F-) 0 to 0.02 M, IC50(F-) 0.01 M
Streptococcus sanguis: H+-transporting two-sector ATPase (EC 7.1.2.2). Source: Fluoride inhibition of proton-translocating ATPases of oral bacteria (PMID 2889674).
  H2O + ATP => Phosphate + ADP; inhibited by F-; IC50(F-) 0.005 M, concentration(F-) 0 to 0.02 M, concentration(ATP) 0.005 M
Sus scrofa: apyrase (EC 3.6.1.5). Source: Purification and characterization of NTPDase1 (ecto-apyrase) and NTPDase2 (ecto-ATPase) from porcine brain cortex synaptosomes (PMID 12899702).
  ATP + H2O => ADP + Phosphate; tissue brain; rate law Michaelis-Menten; pH 7.6, 37 °C; concentration(ATP) 1e-05 to 0.002 M, Km(ATP) 0.00027 ± 1.2e-06 M, kcat 833 s^-1, kcat/Km(ATP) 3e+06 M^-1 s^-1
  H2O + ATP => Phosphate + ADP; tissue brain; inhibited by 1-Naphthol-3,6-disulfonic acid; rate law Competitive inhibition; pH 7.6, 37 °C; concentration(ATP) 0.002 M, Ki(1-Naphthol-3,6-disulfonic acid) 0.00015 ± 2.6e-06 M
  ATP + H2O => ADP + Phosphate; tissue brain; inhibited by Suramin; rate law Noncompetitive inhibition; pH 7.6, 37 °C; Ki(Suramin) 0.0021 ± 3e-05 M, concentration(ATP) 0.002 M
  ATP + H2O => ADP + Phosphate; tissue brain; inhibited by Azide; rate law Noncompetitive inhibition; pH 7.6, 37 °C; concentration(ATP) 0.002 M, Ki(Azide) 0.045 ± 0.0012 M
Sus scrofa: apyrase (EC 3.6.1.5), ENTPD1 (Q9MYU4). Source: Sequential hydrolysis of the gamma- and beta-phosphate groups of ATP by the ATP diphosphohydrolase from pig pancreas (PMID 6297588).
  ATP + H2O => Phosphate + ADP; tissue pancreas; rate law Michaelis-Menten; pH 8, 37 °C; concentration(unknown compound) 1.5e-05 mg/ml, Vmax 8.333e-05 mol s^-1 g^-1, Km(ATP) 3.1e-06 M
  H2O + ATP => ADP + Phosphate; tissue pancreas; rate law Competitive product inhibition; pH 8, 37 °C; concentration(unknown compound) 1.5e-05 mg/ml, Vmax 0.0002 mol s^-1 g^-1, Km(ATP) 4e-06 M, Ki(ADP) 3.2e-06 M, concentration(ADP) 0 to 0.012 M
Sus scrofa: Acting on acid anhydrides; involved in cellular and subcellular movement (EC 3.6.4). Source: Comparative analysis of ribosome-associated adenosinetriphosphatase (ATPase) from pig liver and the ATPase of elongation factor 3 from Saccharomyces cerevisiae (PMID 7957240).
  H2O + ATP => ADP + Phosphate; tissue liver; 21 °C; Km(ATP) 4.4e-05 M, kcat 0.05 s^-1, kcat 0.72 s^-1, concentration(unknown compound) 2.5e-07 M, concentration(ATP) 5e-06 to 0.00256 M, Km(ATP) 0.00195 M
  ATP + H2O => Phosphate + ADP; tissue liver; 21 °C; Km(ATP) 5.3e-05 M, Km(ATP) 0.0027 M, kcat 0.05 s^-1, concentration(ATP) 5e-06 to 0.00256 M, kcat 0.65 s^-1, concentration(unknown compound) 2.5e-07 M
  ATP + H2O => ADP + Phosphate; tissue liver; 21 °C; concentration(unknown compound) 2.5e-07 M, kcat 0.05 s^-1, Km(ATP) 0.005 M, kcat 0.75 s^-1, Km(ATP) 7.7e-05 M, concentration(ATP) 5e-06 to 0.00256 M
Thermoplasma acidophilum: endopeptidase La (EC 3.4.21.53), Ta1081 (Q9HJ89). Source: The Thermoplasma acidophilum Lon protease has a Ser-Lys dyad active site (PMID 15560777).
  ATP + H2O => Phosphate + ADP; activated by Casein; recombinant; pH 6.2, 60 °C; concentration(Casein) 5e-06 M, Km(ATP) 0.000196 ± 4e-06 M, Vmax 1.052e+04 ± 50 s^-1 g^-1
  ATP + H2O => ADP + Phosphate; activated by Casein
  H2O + ATP => Phosphate + ADP; activated by Casein